Arachidonate + [Reduced NADPH---hemoprotein reductase] + Oxygen <=> 19(S)-HETE + [Oxidized NADPH---hemoprotein reductase] + H2O
KEGG reaction R07046

Equation:
Arachidonate + [Reduced NADPH---hemoprotein reductase] + Oxygen <=> 19(S)-HETE + [Oxidized NADPH---hemoprotein reductase] + H2O

Compounds:
H2O (C00001, H2O)
Oxygen (C00007, O2)
Arachidonate (C00219, C20H32O2)
[Reduced NADPH---hemoprotein reductase] (C03024)
[Oxidized NADPH---hemoprotein reductase] (C03161)
19(S)-HETE (C14749, C20H32O3)

Substrate-product pairs:
Arachidonate / 19(S)-HETE (RC01710)

Pathways:
Arachidonic acid metabolism (map00590)
Metabolic pathways (map01100)

Enzymes:
unspecific monooxygenase (EC 1.14.14.1)
long-chain fatty acid omega-monooxygenase (EC 1.14.14.80)
(EC 1.14.14.-)

Orthologs:
cytochrome P450 family 2 subfamily E1 (CYP2E1, K07415): human CYP2E1
cytochrome P450 family 2 subfamily J (CYP2J, K07418): human CYP2J2
long-chain fatty acid omega-monooxygenase (CYP2U1, K07422): human CYP2U1
long-chain fatty acid omega-monooxygenase (CYP4A, K07425): human CYP4A11, CYP4A22
cytochrome P450 family 2 subfamily C19 (CYP2C19, K17721): human CYP2C19
cytochrome P450 family 4 subfamily F8 (CYP4F8, K17728): human CYP4F8

Comment:
CYP2E1, CYP2J9, CYP2U1, CYP1A2, CYP2C19, CYP3A5, CYP4A11, CYP4F8
